Reaction: O2 + 3-Dimethylallyl-4-hydroxymandelic acid <-> CO2 + 3-Dimethylallyl-4-hydroxybenzoate (SABIO-RK)